MNXR174232: glycerol-ester acylhydrolase

Reaction: Fatty-Acids (MNXM728578) + glycerol (MNXM89612) = CPD-504 (MNXM733611) + H2O (WATER)
Not balanced or not checked.
EC numbers: 3.1.1.23 (acylglycerol lipase)

The same reaction in each source database:
- ModelSEED rxn17774 (glycerol-ester acylhydrolase; 3.1.1.23-RXN.c; acylglycerol lipase; fatty acyl monoester lipase; monoacylglycerol hydrolase; monoacylglycerol lipase; monoacylglycerolipase; monoglyceridase; monoglyceride hydrolase; monoglyceride lipase; monoglyceridyllipase): H2O + CPD-504 = H+ + Glycerol + Fatty-Acids
